iECOK1_1307: Transport Outer Membrane Porin
Organism: Escherichia coli IHE3034
20 reactions and 5 genes.

- Deoxyribose [extracellular space] ⇌ Deoxyribose [periplasm]. Deoxyribose transport via diffusion extracellular to periplasm, encoded by phoE [ECOK1_0264] or ompN [ECOK1_1562] or ompC [ECOK1_2450].
- 3-Phospho-D-glycerate [extracellular space] ⇌ 3-Phospho-D-glycerate [periplasm]. 3 Phospho D glycerate transport via diffusion extracellular to periplasm, encoded by phoE [ECOK1_0264] or ompN [ECOK1_1562] or ompC [ECOK1_2450].
- Oxaloacetate [extracellular space] ⇌ Oxaloacetate [periplasm]. Oxaloacetate transport via diffusion extracellular to periplasm (EC 5.3.2.2), encoded by ompN [ECOK1_1562] or phoE [ECOK1_0264] or ompC [ECOK1_2450].
- Tetrathionate [extracellular space] ⇌ Tetrathionate [periplasm]. Tetrathionate transport via diffusion extracellular to periplasm, encoded by phoE [ECOK1_0264] or ompN [ECOK1_1562] or ompC [ECOK1_2450].
- Salmochelin-SX [extracellular space] ⇌ Salmochelin-SX [periplasm]. Salmochelin SX via diffusion extracellular to periplasm, encoded by phoE [ECOK1_0264] or ompN [ECOK1_1562] or ompC [ECOK1_2450].
- D-Tagatose [extracellular space] ⇌ D-Tagatose [periplasm]. D Tagatose transport via diffusion extracellular to periplasm, encoded by phoE [ECOK1_0264] or ompN [ECOK1_1562] or ompC [ECOK1_2450].
- Cis-Aconitate [extracellular space] ⇌ Cis-Aconitate [periplasm]. Cisaconitat transport via diffusion extracellular to periplasm, encoded by phoE [ECOK1_0264] or ompN [ECOK1_1562] or ompC [ECOK1_2450].
- Aminoimidazole-riboside [extracellular space] ⇌ Aminoimidazole-riboside [periplasm]. Aminoimidazole riboside transport via diffusion extracellular to periplasm, encoded by phoE [ECOK1_0264] or ompN [ECOK1_1562] or ompC [ECOK1_2450].
- Isocitrate [extracellular space] ⇌ Isocitrate [periplasm]. Citrate transport via diffusion extracellular to periplasm, encoded by phoE [ECOK1_0264] or ompN [ECOK1_1562] or ompC [ECOK1_2450].
- 2-Aminoethylphosphonate [extracellular space] ⇌ 2-Aminoethylphosphonate [periplasm]. AEP transport via diffusion extracellular to periplasm, encoded by phoE [ECOK1_0264] or ompN [ECOK1_1562] or ompC [ECOK1_2450].
- L Cystine [extracellular space] ⇌ L Cystine [periplasm]. L cystine transport via diffusion extracellular to periplasm, encoded by phoE [ECOK1_0264] or ompN [ECOK1_1562] or ompC [ECOK1_2450].
- D-Glycerate 2-phosphate [extracellular space] ⇌ D-Glycerate 2-phosphate [periplasm]. D Glycerate 2 phosphate transport via diffusion extracellular to periplasm, encoded by phoE [ECOK1_0264] or ompN [ECOK1_1562] or ompC [ECOK1_2450].
- Formamide [extracellular space] ⇌ Formamide [periplasm]. Formamide transport via diffusion extracellular to periplasm, encoded by phoE [ECOK1_0264] or ompN [ECOK1_1562] or ompC [ECOK1_2450].
- Raffinose [extracellular space] ⇌ Raffinose [periplasm]. Raffinose transport transport via diffusion extracellular to periplasm, encoded by phoE [ECOK1_0264] or ompF [ECOK1_0996] or ompN [ECOK1_1562] or ompC [ECOK1_2450].
- Cellobiose [extracellular space] ⇌ Cellobiose [periplasm]. Cellobiose transport transport via diffusion extracellular to periplasm, encoded by phoE [ECOK1_0264] or ompF [ECOK1_0996] or ompN [ECOK1_1562] or ompC [ECOK1_2450].
- Cellobiose [periplasm] → Cellobiose [cytosol]. Cellobiose transport via permease, encoded by ECOK1_1682.
- 3 Hydroxyphenylacetic acid [extracellular space] ⇌ 3 Hydroxyphenylacetic acid [periplasm]. 3 hydroxyphenylacetic acid transport via diffusion extracellular to periplasm, encoded by phoE [ECOK1_0264] or ompF [ECOK1_0996] or ompN [ECOK1_1562] or ompC [ECOK1_2450].
- D Galactosamine [extracellular space] ⇌ D Galactosamine [periplasm]. D Galactosamine transport transport via diffusion extracellular to periplasm, encoded by phoE [ECOK1_0264] or ompF [ECOK1_0996] or ompN [ECOK1_1562] or ompC [ECOK1_2450].
- Salicin [extracellular space] ⇌ Salicin [periplasm]. Salicin transport transport via diffusion extracellular to periplasm, encoded by phoE [ECOK1_0264] or ompF [ECOK1_0996] or ompN [ECOK1_1562] or ompC [ECOK1_2450].
- Salicin [periplasm] → Salicin [cytosol]. Salicin transport via permease, encoded by ECOK1_1682.